MNXR148041: aldose-1-phosphate nucleotidyltransferase

Reaction: an alpha-D-aldose 1-phosphate + a nucleoside diphosphate = a nucleotide diphosphate-aldose + phosphate
Not balanced or not checked.
Compounds:
- an alpha-D-aldose 1-phosphate (MNXM733630; metacycM:Alpha-D-aldose-1-phosphates), H3O4P*, charge -2, SMILES [H][*]([H])([H])OP(=O)([O-])[O-]
- a nucleoside diphosphate (MNXM735701; metacycM:Nucleoside-Diphosphates), C5H7O9P2*2, charge -3, SMILES [*][C@@H]1[C@H](O)[C@@H](COP(=O)([O-])OP(=O)([O-])[O-])O[C@H]1[*]
- a nucleotide diphosphate-aldose (MNXM739036; metacycM:CPD-8586), C5H7O9P2*3, charge -2, SMILES [*]OP(=O)([O-])OP(=O)([O-])OC[C@H]1O[C@@H]([*])[C@H]([*])[C@@H]1O
- phosphate (MNXM9; chebi:43474), HO4P, charge -2, SMILES [H]OP(=O)([O-])[O-]
EC numbers: 2.7.7.37 (aldose-1-phosphate nucleotidyltransferase)

The same reaction in each source database:
- MetaCyc 2.7.7.37-RXN: an alpha-D-aldose 1-phosphate + a nucleoside diphosphate + H+ = phosphate + a nucleotide diphosphate-aldose
